MetaCyc pathway: uracil degradation III

6 reactions in ModelSEED biochemistry, ordered through shared intermediates.

1. rxn16149 | 3-hydroxypropionate:NADP+ oxidoreductase | NADP + Hydracrylic acid <=> NADPH + H+ + 3-Oxopropanoate | EC 1.1.1.-, 1.1.1.298; dG'0 2.9 +/- 2.1 kcal/mol (dGPredictor)
2. rxn16829 | R09983 | NH3 + 3-Oxopropanoate => H2O + H+ + Aminoacrylate | EC 3.5.1.-
3. rxn16776 | uracil,FMNH2:oxygen oxidoreductase (uracil hydroxylating, ring-opening) | O2 + Uracil + FMNH2 => FMN + (Z)-3-Ureidoacrylate peracid | EC 1.14.99.46
4. rxn16794 | (Z)-3-ureidoacrylate-peracid amidohydrolase | H2O + (Z)-3-Ureidoacrylate peracid <=> H+ + Carbamate + (Z)-3-Peroxyaminoacrylate | EC 3.5.1.-, 3.5.1.110
5. rxn05064 | carbamate hydro-lyase | 2 H+ + Carbamate => CO2 + NH3 | EC 3.5.1.110, 4.2.1.104; dG'0 3.5 +/- 1.0 kcal/mol (Group contribution)
6. rxn26398 | RXN0-6461.c | (Z)-3-Peroxyaminoacrylate + Donor-H2 <=> H2O + H+ + Aminoacrylate + Acceptor

Classes: Uracil Degradation; Pyrimidine Nucleobase Degradation; Pyrimidine Nucleotide Degradation; Nucleoside and Nucleotide Degradation; Degradation/Utilization/Assimilation